RHEA:61128: quercetin + reduced [NADPH--hemoprotein reductase] + O2 = myricetin + oxidized [NADPH--hemoprotein reductase] + H2O + H(+)

Left side:
- quercetin [quercetin-7-olate]: CHEBI:57694; formula C15H9O7, charge -1; SMILES O=c1c(O)c(-c2ccc(O)c(O)c2)oc2cc([O-])cc(O)c12
- reduced [NADPH--hemoprotein reductase]: GENERIC:11964; reactive part FMNH2 (CHEBI:57618)
- O2 [dioxygen]: CHEBI:15379; formula O2, charge 0; SMILES O=O
Right side:
- myricetin [myricetin(1−)]: CHEBI:58395; formula C15H9O8, charge -1; SMILES O=c1c([O-])c(-c2cc(O)c(O)c(O)c2)oc2cc(O)cc(O)c12
- oxidized [NADPH--hemoprotein reductase]: GENERIC:11965; reactive part FMN (CHEBI:58210)
- H2O [water]: CHEBI:15377; formula H2O, charge 0; SMILES O
- H(+) [hydron]: CHEBI:15378; formula H, charge 1; SMILES [H+]
Reaction SMILES (left to right): O=C1C(O)=C(C2=CC(O)=C(O)C=C2)OC2=C1C(O)=CC([O-])=C2.CC1=C(C)C=C2C(=C1)NC1=C(NC(=O)NC1=O)N2C[C@H](O)[C@H](O)[C@H](O)COP(=O)([O-])[O-].O=O>>O=C1C([O-])=C(C2=CC(O)=C(O)C(O)=C2)OC2=C1C(O)=CC(O)=C2.CC1=C(C)C=C2C(=C1)/N=C1/C(=O)[N-]C(=O)N=C1N2C[C@H](O)[C@H](O)[C@H](O)COP(=O)([O-])[O-].[H]O[H].[H+]
Status: approved, chemically balanced.
Cross-references: KEGG R10258
Comment: RHEA:61128 part of RHEA:61120
Specific form of: a 3'-hydroxy,5'-unsubstituted flavanone + reduced [NADPH--hemoprotein reductase] + O2 = a 3',5'-dihydroxyflavanone + oxidized [NADPH--hemoprotein reductase] + H2O + H(+) (RHEA:18797)

Enzymes curated in Swiss-Prot (7 proteins, 6 organisms):
- Crocosmia x crocosmiiflora (Montbretia) (Crocosmia aurea x Crocosmia pottsii): CYP75B138, Flavonoid 3',5'-hydroxylase CYP75B138 (A0A4D6Q414; physiological direction left-to-right; experimental; PMID:31004005)
- Petunia hybrida (Petunia): CYP75A1, Flavonoid 3',5'-hydroxylase 1 (P48418; physiological direction left-to-right; experimental; PMID:10476065); CYP75A3, Flavonoid 3',5'-hydroxylase 2 (P48419; physiological direction left-to-right; by similarity)
- Campanula medium (Canterbury bells): CYP75A6, Flavonoid 3',5'-hydroxylase (O04773; physiological direction left-to-right; by similarity)
- Eustoma russellianum (Showy prairie gentian) (Eustoma grandiflorum): CYP75A5, Flavonoid 3',5'-hydroxylase (Q96418; physiological direction left-to-right; by similarity)
- Gentiana triflora (Clustered gentian): CYP75A4, Flavonoid 3',5'-hydroxylase (Q96581; physiological direction left-to-right; by similarity)
- Solanum melongena (Eggplant) (Aubergine): CYP75A2, Flavonoid 3',5'-hydroxylase (P37120; physiological direction left-to-right; by similarity)

Literature: PMID:31004005
